Insulin-induced PI3K-Akt and MAPK network in hepatocytes
Global Phosphoproteomic Analysis of Insulin/Akt/mTORC1/S6K Signaling in Rat Hepatocytes. Yuanyuan Zhang, et al. J Proteome Res. ;16(8):2825-2835. PMC5557384, Figure 5

Insulin-induced PI3K-Akt and MAPK network in hepatocytes. The pathway figure represents summarized literature-curated knowledge of the PI3K-Akt, MAPK and mTORC1 signaling networks. Phosphorylation sites are shown with colored circles: orange, increased by insulin; blue, decreased by insulin; gray, no change.

Candidate Homo sapiens genes, from OCR of the figure and alias matching: SHC1, SOS1, IRS2, GRB2, IRS1, BAD, GYS1, TSC2, RHEB, GYS2, TSC1, MTOR, EIF4E, AKT1S1, ACLY, FOXK1, LARP1, NDRG1, GRB10
